Pathway figure: Schema of the cholesterol pathway
Paper: Regulation of cholesterol biosynthesis and cancer signaling. Andrey Gorin, et al. Curr Opin Pharmacol. ;12(6):710-716. PMC3504641, Figure 1
Possible Homo sapiens genes, matched automatically to the figure's text: SQLE, LSS, CYP51A1, TM7SF2, NSDHL, ERG28, EBP, DHCR24

Caption: Schema of the cholesterol pathway. The parallel structures arising from the activity of “tail” reductase DHCR24 on every level of the pathway are not shown for simplicity. Relevant enzymes and genetic syndromes arising from enzyme mutations are italicized. Some biological functions are shown in boxed text.
